Ortholog: Mimiviridae putative acetyltransferase
KEGG ortholog K26719

Functional classification
- KEGG Orthology (KO) > Not Included in Pathway or Brite > Unclassified: genetic information processing > Viral proteins
